A lipid-related gene of Mus musculus (LIPID MAPS Proteome Database).

EC Number: 1.3.99.-
Catalytic Activity: Acyl-CoA + acceptor = 2,3-dehydroacyl-CoA + reduced acceptor.
Cofactor: Name=FAD; Xref=ChEBI:CHEBI:57692; Evidence={ECO:0000250};
Function: Acyl-CoA dehydrogenase, that exhibits maximal activity towards saturated C22-CoA. {ECO:0000250}.
Similarity: Belongs to the acyl-CoA dehydrogenase family. {ECO:0000305}.
Subcellular Location: Peroxisome {ECO:0000269 PubMed:17768142}. Mitochondrion {ECO:0000250}.
Subunit: Homodimer. {ECO:0000250}.
BioCyc pathways: fatty acid beta-oxidation I
GO function: flavin adenine dinucleotide binding (IEA); medium-chain-acyl-CoA dehydrogenase activity (IEA); transferase activity, transferring phosphorus-containing groups (IEA); very-long-chain-acyl-CoA dehydrogenase activity (IEA)
GO process: fatty acid beta-oxidation using acyl-CoA dehydrogenase (IEA)
GO component: mitochondrial membrane (IEA); mitochondrion (IDA); nucleus (IEA); peroxisome (ISS)
Domains: Acyl-CoA dehydrogenase/oxidase C-terminal; Acyl-CoA dehydrogenase/oxidase, N-terminal; Acyl-CoA dehydrogenase/oxidase, N-terminal and middle domain; Acyl-CoA oxidase/dehydrogenase, central domain; Aminoglycoside phosphotransferase; Protein kinase-like domain

This is Acad11, acyl-Coenzyme A dehydrogenase family, member 11 (Mus musculus).